A co-stimulatory trap set by myeloid leukemia cells
A co-stimulatory trap set by myeloid leukemia cells. Gunes Esendagli. Oncoimmunology. 2013 Jun 1;2(6):e24524. PMC3716749

Figure 1. Co-stimulatory interactions between helper T cells and acute myeloid leukemia cells. (A) The initial engagement between acute myeloid leukemia (AML) cells that harbor B7-2 (CD86) and/or B7-H2 (ICOSL) provokes T-cell responses and TH1/TH17 differentiation. (B) In turn, helper T-cell responses modulate the expression of B7 family molecules on AML cells. In particular, B7-H2 levels are decreased while B7-H1 (PD-L1) and B7-DC (PD-L2) are upregulated. The AML cells gain immunosuppressive functions, hampering helper T-cell responses and favoring the differentiation of regulatory T cells, especially through the PD1 pathway.

Candidate Homo sapiens genes, from OCR of the figure and alias matching: CD4, ICOSLG, CD86, CD274, NELFCD, PDCD1LG2
